Automatic matches of the figure's words to Mus musculus gene names (unchecked): Lrp6, Lrp5, Dap, Ctnnb1, Myc, Ccnd1, Axin2, Mmp7

Caption: Schematic diagram illustrates the role of Dapper3 in UUO-induced renal fibrosis by regulating Wnt/β-catenin signaling. The Wnt/β-catenin pathway is activated by UUO and contributes to renal fibrosis. Dapper3 induces Dvl degradation and thus attenuates Wnt signaling. Ablation of Dapper3 leads to increased protein levels of Dvl and Wnt/β-catenin signaling, further activating fibrotic gene expression and causing aggravated renal fibrosis. TCF, T cell factor; LEF, lymphoid enhancer-binding factor; Fz, Frizzled.
Paper: Disruption of the Dapper3 Gene Aggravates Ureteral Obstruction-mediated Renal Fibrosis by Amplifying Wnt/β-catenin Signaling. Hua Xue, et al. J Biol Chem. 2013 May 24;288(21):15006-15014. PMC3663521, F7
Pathway figure: Schematic diagram illustrates the role of Dapper3 in UUO-induced renal fibrosis by regulating Wnt/Beta-catenin signaling
